osmotically inducible lipoprotein OsmE (osmE, PA4876); also called osmE

Organism: Pseudomonas aeruginosa PAO1
Location: Outer Membrane Vesicle
General function: response to stimulus

Gene Ontology:
Component: membrane; outer membrane
Process: response to stimulus